SMb21706 regulon
Sinorhizobium meliloti 1021, RegPrecise 3

Biological process: Sugar utilization
Regulator family: LacI
Regulator locus tag: SMb21706
Regulog: SMb21706 - Rhizobiales
Regulator type: Transcription factor
Regulation mode: repressor
Size: 6 genes in 1 operons
Method: comparative genomics reconstruction; positions are relative to the first gene's start codon

Regulated operons:
Operon SMb21706-SMb20634-SMb20633-SMb20632-PF07944-SMb20630
  Sites: GTGAGAAAACCTTTTCTCAG at -297 (score 6.5); TTGAGAAAAGGTTTTCTCAT at -264 (score 6.7)
  SMb21706: Transcriptional regulator, LacI family
  SMb20634: sugar ABC transporter, periplasmic solute-binding protein
  SMb20633: sugar ABC transporter, permease protein
  SMb20632: sugar ABC transporter, permease protein
  PF07944 (SMb20631): Protein of unknown function DUF1680
  SMb20630: sugar ABC transporter, ATP binding protein
